XMP biosynthesis via salvage pathway in Limosilactobacillus reuteri subsp. reuteri (strain JCM 1112) (Lactobacillus reuteri)

Class: Purine metabolism

Sub-pathway: XMP from xanthine
Step 1 of 1: Xanthine phosphoribosyltransferase, gene xpt (LAR_1358), UniProt B2G8U2, EC 2.4.2.22
  XMP + diphosphate = xanthine + 5-phospho-alpha-D-ribose 1-diphosphate [RHEA:10800]
  Location: Cytoplasm
  Function: Converts the preformed base xanthine, a product of nucleic acid breakdown, to xanthosine 5'-monophosphate (XMP), so it can be reused for RNA or DNA synthesis.
  Evidence for the pathway: by sequence model
